DBP2 (SGD:S000005056)
GO-CAM causal activity model. Organism: Saccharomyces cerevisiae S288C.

Annotated activities:
- DBP2 has ATP-dependent activity, acting on RNA [PMID 22679025]
- DBP2 has G-quadruplex DNA binding [PMID 30855040]
- DBP2 has G-quadruplex RNA binding [PMID 30855040]
- DBP2 has RNA helicase activity [PMID 23721653]
- DBP2 has mRNA binding [PMID 30902808]
- DBP2 acts in nuclear polyadenylation-dependent mRNA catabolic process [PMID 22679025]
- DBP2 acts in rRNA processing [PMID 11585918]
- DBP2 acts in obsolete messenger ribonucleoprotein complex assembly [PMID 23721653]
- DBP2 acts in nuclear-transcribed mRNA catabolic process, nonsense-mediated decay [PMID 7883168]
- DBP2 acts in termination of RNA polymerase II transcription [PMID 30902808]
- DBP2 has snoRNA binding [PMID 30902808]
Other statements:
- DBP2 (located in cytoplasm) [PMID 14562095]
- DBP2 (located in mitochondrion) [PMID 14576278]
- DBP2 (located in nucleus) [PMID 14562095]